Buthionine Sulfoximine (part 1 of 3)
Mus musculus, Comparative Toxicogenomics Database, MeSH D019328

Buthionine Sulfoximine results in increased expression of mRNA:
- Add3, Aimp1, Atp5f1b, Axl, Cox4i1, Ech1, Eef1a1, Eef1b2, Flt1, Fth1, Gapdh, Gpi1, Gpx2, Gpx3, Gsn, Gstm1, Gstm2, Hadh, Hdgf, Jak1, Mef2a, Mrps7, Ndn, Ndufa13, Nr2f2, Phtf1, Ppp3ca, Ptk2, Pttg1, Rpl10a, Rpl12, Rpl8, Rplp0, Rplp1, Rps12, Rps14, Rps15, Rps20, Rps26, Rps6, Rps7, Rps8, Syn1, Tbca, Tinf2, Tle5, Ubc (PMID 15878706)
- Etf1, Hmgb2, Hsp90ab1, Hspa8, Pcna, Prdx1, Rpl6, Sod1, Tmsb10 (PMID 15707499)
- Ccl2, Csf1, Cxcl12, Gdf15 (PMID 35123994)
- Fos, Jun, Rela (PMID 18449455)
- Nfkbia, Ngf, Txn1 (PMID 23472850)
- Gclc, Nfe2l2 (PMID 17980396)
- Casp3 (PMID 17989939)
- Hmox1 (PMID 34036678)
- Nqo1 (PMID 16274885)
- Pparg (PMID 21520053)

Buthionine Sulfoximine results in decreased expression of mRNA:
- Actb, Azin1, Bmp1, Col5a3, Cxcl12, Cxcr4, Dab1, Eif1a, Eif2b4, Eif3g, Esyt1, Ezh1, Gdi2, Grb2, Hbs1l, Jak2, Npc1, Nupr1, P4ha1, Plxna3, Ppm1g, Ppp5c, Prim2, Rbbp6, Rpl3, Shank3, Siah2, Snta1, Vps26c, Zfp422 (PMID 15878706)
- Serpina3n, Spp1, Top2b (PMID 15707499)
- Bcl2, Mapk11 (PMID 17989939)

Buthionine Sulfoximine results in increased activity of protein:
- Casp3 (PMID 17200146)
- Casp9 (PMID 33309544)
- Cyp1a1 (PMID 29975444)
- Gclc (PMID 10915739)

Buthionine Sulfoximine results in increased expression of protein:
- Cd36 (PMID 26187465)
- Hmox1 (PMID 12763371)
- Srxn1 (PMID 27358234)

Buthionine Sulfoximine results in decreased activity of protein:
- Cyp1a1 (PMID 30793600)
- Gclc (PMID 15707499)

Buthionine Sulfoximine affects the activity of protein:
- Gpx1 (PMID 15707499)

Buthionine Sulfoximine results in increased activity of promoter:
- Mt1 (PMID 14576086)

Buthionine Sulfoximine affects the expression of mRNA:
- Prdx1 (PMID 9506838)

Interactions in context:
- Buthionine Sulfoximine promotes the reaction [Cadmium Chloride results in increased phosphorylation of AKT1 protein] (PMID 24449419)
- Buthionine Sulfoximine promotes the reaction [Cadmium results in increased phosphorylation of AKT1 protein] (PMID 24449419)
- Sodium Selenite promotes the reaction [Buthionine Sulfoximine results in decreased expression of BCL2 mRNA] (PMID 17989939)
- 4-amylcinnamoylanthranilic acid inhibits the reaction [Buthionine Sulfoximine results in increased activity of CASP3 protein] (PMID 33309544)
- Glutathione inhibits the reaction [Buthionine Sulfoximine results in increased activity of CASP3 protein] (PMID 33309544)
- Sodium Selenite promotes the reaction [Buthionine Sulfoximine results in increased expression of CASP3 mRNA] (PMID 17989939)
- 4-amylcinnamoylanthranilic acid inhibits the reaction [Buthionine Sulfoximine results in increased activity of CASP9 protein] (PMID 33309544)
- Glutathione inhibits the reaction [Buthionine Sulfoximine results in increased activity of CASP9 protein] (PMID 33309544)
- Buthionine Sulfoximine promotes the reaction [Cyclophosphamide results in decreased activity of CAT protein] (PMID 21772021)
- CAT inhibits the reaction [Buthionine Sulfoximine results in decreased abundance of Glutathione] (PMID 26187465)
- CAT inhibits the reaction [Buthionine Sulfoximine results in increased expression of CD36 protein] (PMID 26187465)
- CAT inhibits the reaction [Buthionine Sulfoximine results in increased uptake of malondialdehyde-low density lipoprotein, human] (PMID 26187465)
- CD36 mRNA promotes the reaction [CAT inhibits the reaction [Buthionine Sulfoximine results in increased uptake of malondialdehyde-low density lipoprotein, human]] (PMID 26187465)
- Plant Extracts inhibits the reaction [Buthionine Sulfoximine promotes the reaction [Cyclophosphamide results in decreased activity of CAT protein]] (PMID 21772021)
- [Methimazole co-treated with Buthionine Sulfoximine] results in increased expression of CCL11 mRNA (PMID 22407903, 27421576)
- Acetylcysteine inhibits the reaction [Buthionine Sulfoximine results in increased expression of CCL2 mRNA] (PMID 35123994)
- [Methimazole co-treated with Buthionine Sulfoximine] results in increased expression of CCL2 mRNA (PMID 22407903)
- [Troglitazone co-treated with Buthionine Sulfoximine] results in increased expression of CCL2 mRNA (PMID 31294483)
- Acetylcysteine inhibits the reaction [Buthionine Sulfoximine results in increased expression of CD36 protein] (PMID 26187465)
- CD36 mRNA promotes the reaction [Acetylcysteine inhibits the reaction [Buthionine Sulfoximine results in increased uptake of malondialdehyde-low density lipoprotein, human]] (PMID 26187465)
- CD36 mRNA promotes the reaction [Buthionine Sulfoximine results in increased uptake of malondialdehyde-low density lipoprotein, human] (PMID 26187465)
- [Pioglitazone co-treated with Buthionine Sulfoximine] results in increased expression of CD36 mRNA (PMID 28263783)
- PPARG mRNA promotes the reaction [Tamoxifen inhibits the reaction [Buthionine Sulfoximine results in increased expression of CD36 protein]] (PMID 27358406)
- Tamoxifen inhibits the reaction [Buthionine Sulfoximine results in increased expression of CD36 protein] (PMID 27358406)
- Acetylcysteine inhibits the reaction [Buthionine Sulfoximine results in increased expression of CSF1 mRNA] (PMID 35123994)
- Buthionine Sulfoximine promotes the reaction [Tobacco Smoke Pollution results in increased secretion of and results in increased expression of CXCL1 protein] (PMID 26149495)
- [Troglitazone co-treated with Buthionine Sulfoximine] results in increased expression of CXCL1 mRNA (PMID 31294483)
- Acetylcysteine inhibits the reaction [Buthionine Sulfoximine results in increased expression of CXCL12 mRNA] (PMID 35123994)
- Alprostadil inhibits the reaction [[Phenytoin co-treated with Buthionine Sulfoximine] results in increased expression of CXCL2 mRNA] (PMID 23986454)
- [Methimazole co-treated with Buthionine Sulfoximine] results in increased expression of CXCL2 mRNA (PMID 27421576)
- [Phenytoin co-treated with Buthionine Sulfoximine] results in increased expression of CXCL2 mRNA (PMID 23986454)
- [Pioglitazone co-treated with Buthionine Sulfoximine] results in increased expression of CXCL2 mRNA (PMID 28263783)
- [Troglitazone co-treated with Buthionine Sulfoximine] results in increased expression of CXCL2 mRNA (PMID 31294483)
- [Buthionine Sulfoximine co-treated with 2-methyl-2H-pyrazole-3-carboxylic acid (2-methyl-4-o-tolylazophenyl)amide] inhibits the reaction [6-formylindolo(3,2-b)carbazole results in increased activity of CYP1A1 protein] (PMID 30793600)
- [Buthionine Sulfoximine co-treated with Cadmium Chloride] results in increased expression of CYP1A1 mRNA (PMID 16274885)
- Buthionine Sulfoximine inhibits the reaction [6-formylindolo(3,2-b)carbazole results in increased activity of CYP1A1 protein] (PMID 29975444)
- Buthionine Sulfoximine promotes the reaction [andrographolide affects the reaction [beta-Naphthoflavone results in increased expression of CYP1A1 mRNA]] (PMID 21094198)
- Buthionine Sulfoximine promotes the reaction [beta-Naphthoflavone results in increased expression of CYP1A1 mRNA] (PMID 21094198)
- Buthionine Sulfoximine promotes the reaction [Cadmium Chloride promotes the reaction [Tetrachlorodibenzodioxin results in increased expression of CYP1A1 mRNA]] (PMID 16274885)
- Buthionine Sulfoximine promotes the reaction [chromium trioxide promotes the reaction [Tetrachlorodibenzodioxin results in increased expression of CYP1A1 mRNA]] (PMID 16274885)
- Buthionine Sulfoximine promotes the reaction [chromium trioxide results in increased expression of CYP1A1 mRNA] (PMID 16274885)
- Buthionine Sulfoximine promotes the reaction [Copper inhibits the reaction [Tetrachlorodibenzodioxin results in increased expression of CYP1A1 protein]] (PMID 18078826)
- Buthionine Sulfoximine promotes the reaction [Lead inhibits the reaction [Tetrachlorodibenzodioxin results in increased expression of CYP1A1 protein]] (PMID 18078826)
- Buthionine Sulfoximine promotes the reaction [Lead results in increased expression of CYP1A1 mRNA] (PMID 18078826)
- Buthionine Sulfoximine promotes the reaction [Mercury inhibits the reaction [Tetrachlorodibenzodioxin results in increased expression of CYP1A1 protein]] (PMID 18078826)
- Buthionine Sulfoximine promotes the reaction [sodium arsenite promotes the reaction [Tetrachlorodibenzodioxin results in increased expression of CYP1A1 mRNA]] (PMID 16274885)
- Buthionine Sulfoximine promotes the reaction [sodium arsenite results in increased expression of CYP1A1 mRNA] (PMID 16274885)
- Buthionine Sulfoximine promotes the reaction [Tetrachlorodibenzodioxin results in increased expression of CYP1A1 mRNA] (PMID 16274885)
- [Buthionine Sulfoximine results in decreased abundance of Glutathione] which results in increased expression of CYP1A1 mRNA (PMID 18078826)
- [Phenytoin co-treated with Buthionine Sulfoximine] results in decreased expression of FASL mRNA (PMID 23986454)
- Buthionine Sulfoximine inhibits the reaction [Sodium Selenite results in increased expression of FOS mRNA] (PMID 18449455)
- Buthionine Sulfoximine promotes the reaction [Asbestos, Crocidolite results in increased expression of FOS mRNA] (PMID 15520183)
- Glucosamine analog inhibits the reaction [Buthionine Sulfoximine results in increased expression of FOS mRNA] (PMID 21825963)
- Buthionine Sulfoximine promotes the reaction [Asbestos, Crocidolite results in increased expression of FOSL1 mRNA] (PMID 15520183)
- [Phenytoin co-treated with Buthionine Sulfoximine] results in decreased expression of FOXP3 mRNA (PMID 23986454)
- [Methimazole co-treated with Buthionine Sulfoximine] results in increased expression of GATA3 mRNA (PMID 22407903, 27421576)
- [Phenytoin co-treated with Buthionine Sulfoximine] results in decreased expression of GATA3 mRNA (PMID 23986454)
- Acetylcysteine inhibits the reaction [Buthionine Sulfoximine results in increased expression of GCLC mRNA] (PMID 35123994)
- Buthionine Sulfoximine inhibits the reaction [GCLC protein results in decreased susceptibility to naphthalene] (PMID 12805647)
- Buthionine Sulfoximine inhibits the reaction [Hypochlorous Acid results in increased expression of GCLC mRNA] (PMID 17980396)
- Buthionine Sulfoximine inhibits the reaction [naphthalene results in increased activity of GCLC protein] (PMID 10900227)
- Buthionine Sulfoximine promotes the reaction [6-formylindolo(3,2-b)carbazole results in increased expression of GCLC mRNA] (PMID 34036678)
- [Buthionine Sulfoximine results in decreased activity of GCLC protein] inhibits the reaction [indenoindole results in increased abundance of Glutathione] (PMID 7955076)
- [Buthionine Sulfoximine results in decreased activity of GCLC protein] which results in decreased abundance of Glutathione (PMID 15707499)
- [Thiabendazole co-treated with Buthionine Sulfoximine] results in increased activity of GCLC protein (PMID 11019651)
- Acetylcysteine inhibits the reaction [Buthionine Sulfoximine results in increased expression of GDF15 mRNA] (PMID 35123994)
- GMFB protein results in increased susceptibility to Buthionine Sulfoximine (PMID 12791701)
- [Buthionine Sulfoximine co-treated with Lovastatin co-treated with Gemfibrozil] results in increased expression of GPT protein (PMID 30853469)
- Buthionine Sulfoximine promotes the reaction [[Atorvastatin co-treated with Ciprofloxacin] results in increased expression of GPT protein] (PMID 29679711)
- [Methimazole co-treated with Buthionine Sulfoximine] results in increased activity of GPT protein (PMID 34788025)
- [Methimazole co-treated with Buthionine Sulfoximine] results in increased expression of GPT protein (PMID 27421576)
- Tranylcypromine inhibits the reaction [[Methimazole co-treated with Buthionine Sulfoximine] results in increased activity of GPT protein] (PMID 34788025)
- Buthionine Sulfoximine inhibits the reaction [schizandrin B results in increased activity of GSR protein] (PMID 17119269)
- Buthionine Sulfoximine promotes the reaction [Cyclophosphamide results in decreased activity of GSR protein] (PMID 21772021)
- Plant Extracts inhibits the reaction [Buthionine Sulfoximine promotes the reaction [Cyclophosphamide results in decreased activity of GSR protein]] (PMID 21772021)
- [Phenytoin co-treated with Buthionine Sulfoximine] results in increased secretion of HMGB1 protein (PMID 23986454)
- [6-formylindolo(3,2-b)carbazole co-treated with Buthionine Sulfoximine] results in increased expression of HMOX1 mRNA (PMID 34036678)
- Acetylcysteine inhibits the reaction [Buthionine Sulfoximine results in increased expression of HMOX1 mRNA] (PMID 35123994)
- [Buthionine Sulfoximine co-treated with Gefitinib] results in increased expression of HMOX1 mRNA (PMID 32741899)
- Buthionine Sulfoximine promotes the reaction [[Cadmium Chloride co-treated with Tetrachlorodibenzodioxin] results in increased expression of HMOX1 mRNA] (PMID 16274885)
- Buthionine Sulfoximine promotes the reaction [Cadmium Chloride results in increased expression of HMOX1 mRNA] (PMID 16274885)
- Buthionine Sulfoximine promotes the reaction [[chromium trioxide co-treated with Tetrachlorodibenzodioxin] results in increased expression of HMOX1 mRNA] (PMID 16274885)
- Buthionine Sulfoximine promotes the reaction [chromium trioxide results in increased expression of HMOX1 mRNA] (PMID 16274885)
- Buthionine Sulfoximine promotes the reaction [Diclofenac results in increased expression of HMOX1 protein] (PMID 12763371)
- Buthionine Sulfoximine promotes the reaction [Lead results in increased expression of HMOX1 mRNA] (PMID 18078826)
- Buthionine Sulfoximine promotes the reaction [[sodium arsenite co-treated with Tetrachlorodibenzodioxin] results in increased expression of HMOX1 mRNA] (PMID 16274885)
- Buthionine Sulfoximine promotes the reaction [sodium arsenite results in increased expression of HMOX1 mRNA] (PMID 16274885)
- [Buthionine Sulfoximine results in decreased abundance of Glutathione] which results in increased expression of HMOX1 mRNA (PMID 18078826)
- Diclofenac promotes the reaction [Buthionine Sulfoximine results in increased expression of HMOX1 protein] (PMID 12763371)
- [Pioglitazone co-treated with Buthionine Sulfoximine] results in increased expression of HMOX1 mRNA (PMID 28263783)
- [Troglitazone co-treated with Buthionine Sulfoximine] results in increased expression of HMOX1 mRNA (PMID 31294483)
- HMOX2 affects the susceptibility to Buthionine Sulfoximine (PMID 16181104)
- [zomepirac co-treated with Buthionine Sulfoximine co-treated with tri-o-cresyl phosphate] results in increased expression of ICAM1 mRNA (PMID 29154782)
- Buthionine Sulfoximine inhibits the reaction [Lipopolysaccharides results in increased secretion of IL10 protein] (PMID 19339665)
- Buthionine Sulfoximine promotes the reaction [methyldithiocarbamate promotes the reaction [Lipopolysaccharides results in increased secretion of IL10 protein]] (PMID 19339665)
- Buthionine Sulfoximine inhibits the reaction [Lipopolysaccharides results in increased expression of IL12B protein] (PMID 12688424)
- Buthionine Sulfoximine inhibits the reaction [methyldithiocarbamate inhibits the reaction [Lipopolysaccharides results in increased secretion of IL12B protein]] (PMID 19339665)
- [Phenytoin co-treated with Buthionine Sulfoximine] results in increased secretion of IL17A protein (PMID 23986454)
- LY6G protein affects the reaction [[zomepirac co-treated with Buthionine Sulfoximine co-treated with tri-o-cresyl phosphate] results in increased expression of IL1A mRNA] (PMID 29154782)
- [zomepirac co-treated with Buthionine Sulfoximine co-treated with tri-o-cresyl phosphate] results in increased expression of IL1A mRNA (PMID 29154782)
- Buthionine Sulfoximine inhibits the reaction [Lipopolysaccharides results in increased secretion of IL1B protein] (PMID 28188892)
- Buthionine Sulfoximine promotes the reaction [hydroxyethyl methacrylate inhibits the reaction [Lipopolysaccharides results in increased secretion of IL1B protein]] (PMID 28188892)
- Buthionine Sulfoximine promotes the reaction [Tobacco Smoke Pollution results in increased secretion of and results in increased expression of IL1B protein] (PMID 26149495)
- [Phenytoin co-treated with Buthionine Sulfoximine] results in increased expression of IL1B mRNA (PMID 23986454)
- [Phenytoin co-treated with Buthionine Sulfoximine] results in increased secretion of IL1B protein (PMID 23986454)
- [Phenytoin co-treated with Buthionine Sulfoximine] results in increased expression of IL23A mRNA (PMID 23986454)
- Buthionine Sulfoximine promotes the reaction [Methimazole results in increased expression of IL4 protein] (PMID 22407903)
- [Methimazole co-treated with Buthionine Sulfoximine] results in increased expression of IL4 protein (PMID 27421576)
- Buthionine Sulfoximine inhibits the reaction [Lipopolysaccharides results in increased secretion of IL6 protein] (PMID 19339665)
- Buthionine Sulfoximine inhibits the reaction [manganese chloride promotes the reaction [Lipopolysaccharides results in increased expression of IL6 protein]] (PMID 15601679)
- Buthionine Sulfoximine inhibits the reaction [methyldithiocarbamate inhibits the reaction [Lipopolysaccharides results in increased secretion of IL6 protein]] (PMID 19339665)
- [Methimazole co-treated with Buthionine Sulfoximine] results in increased expression of IL6 mRNA (PMID 27421576)
- [Phenytoin co-treated with Buthionine Sulfoximine] results in increased expression of IL6 mRNA (PMID 23986454)
- [Pioglitazone co-treated with Buthionine Sulfoximine] results in increased expression of IL6 mRNA (PMID 28263783)
- [Troglitazone co-treated with Buthionine Sulfoximine] results in increased expression of IL6 mRNA (PMID 31294483)
- Buthionine Sulfoximine inhibits the reaction [Sodium Selenite results in increased expression of JUN mRNA] (PMID 18449455)
- Buthionine Sulfoximine promotes the reaction [Asbestos, Crocidolite results in increased expression of JUN mRNA] (PMID 15520183)
- Buthionine Sulfoximine promotes the reaction [Trioxsalen analog results in decreased activity of JUN protein] (PMID 16259964)
- Glucosamine analog inhibits the reaction [Buthionine Sulfoximine results in increased expression of JUN mRNA] (PMID 21825963)
- Buthionine Sulfoximine promotes the reaction [Asbestos, Crocidolite results in increased expression of JUNB mRNA] (PMID 15520183)
- [Buthionine Sulfoximine co-treated with Atorvastatin co-treated with Ciprofloxacin] results in increased expression of LCN2 mRNA (PMID 29679711)
- [Buthionine Sulfoximine co-treated with Lovastatin co-treated with Gemfibrozil] results in increased expression of LCN2 mRNA (PMID 30853469)
- LY6G protein affects the reaction [[zomepirac co-treated with Buthionine Sulfoximine co-treated with tri-o-cresyl phosphate] results in increased expression of LCN2 mRNA] (PMID 29154782)
- [zomepirac co-treated with Buthionine Sulfoximine co-treated with tri-o-cresyl phosphate] results in increased expression of LCN2 mRNA (PMID 29154782)
- [Methimazole co-treated with Buthionine Sulfoximine] results in decreased expression of LEF1 protein (PMID 27421576)
- Sodium Selenite inhibits the reaction [Buthionine Sulfoximine results in decreased expression of MAPK11 mRNA] (PMID 17989939)
- [Buthionine Sulfoximine co-treated with Atorvastatin co-treated with Ciprofloxacin] results in increased secretion of MB protein (PMID 29679711)
- [Methimazole co-treated with Buthionine Sulfoximine] results in increased expression of MIR101B mRNA (PMID 27421576)
- [Methimazole co-treated with Buthionine Sulfoximine] results in decreased expression of MIR106B mRNA (PMID 27421576)
- [Methimazole co-treated with Buthionine Sulfoximine] results in increased expression of MIR127 mRNA (PMID 27421576)
- [Buthionine Sulfoximine co-treated with Atorvastatin co-treated with Ciprofloxacin] results in increased expression of MIR133B mRNA (PMID 29679711)
- [Buthionine Sulfoximine co-treated with Lovastatin co-treated with Gemfibrozil] results in increased expression of MIR133B mRNA (PMID 30853469)
- [Pioglitazone co-treated with Buthionine Sulfoximine] results in increased expression of MIR133B mRNA (PMID 28263783)
- [Methimazole co-treated with Buthionine Sulfoximine] results in increased expression of MIR136 mRNA (PMID 27421576)
- [Methimazole co-treated with Buthionine Sulfoximine] results in increased expression of MIR137 mRNA (PMID 27421576)
- [Methimazole co-treated with Buthionine Sulfoximine] results in decreased expression of MIR138-1 mRNA (PMID 27421576)
- [Methimazole co-treated with Buthionine Sulfoximine] results in decreased expression of MIR141 mRNA (PMID 27421576)
- [Methimazole co-treated with Buthionine Sulfoximine] results in decreased expression of MIR148B mRNA (PMID 27421576)
- [Methimazole co-treated with Buthionine Sulfoximine] results in increased expression of MIR149 mRNA (PMID 27421576)
- [Methimazole co-treated with Buthionine Sulfoximine] results in increased expression of MIR151 mRNA (PMID 27421576)
- [Methimazole co-treated with Buthionine Sulfoximine] results in decreased expression of MIR16-1 mRNA (PMID 27421576)
- [Methimazole co-treated with Buthionine Sulfoximine] results in increased expression of MIR16-1 mRNA (PMID 27421576)
- [Methimazole co-treated with Buthionine Sulfoximine] results in decreased expression of MIR182 mRNA (PMID 27421576)
- [Methimazole co-treated with Buthionine Sulfoximine] results in increased expression of MIR1839 mRNA (PMID 27421576)
- [Methimazole co-treated with Buthionine Sulfoximine] results in increased expression of MIR184 mRNA (PMID 27421576)
- [Methimazole co-treated with Buthionine Sulfoximine] results in decreased expression of MIR187 mRNA (PMID 27421576)
- [Methimazole co-treated with Buthionine Sulfoximine] results in increased expression of MIR187 mRNA (PMID 27421576)
- [Methimazole co-treated with Buthionine Sulfoximine] results in increased expression of MIR188 mRNA (PMID 27421576)
- [Methimazole co-treated with Buthionine Sulfoximine] results in decreased expression of MIR1897 mRNA (PMID 27421576)
- [Methimazole co-treated with Buthionine Sulfoximine] results in increased expression of MIR1903 mRNA (PMID 27421576)
- [Methimazole co-treated with Buthionine Sulfoximine] results in decreased expression of MIR190A mRNA (PMID 27421576)
- [Methimazole co-treated with Buthionine Sulfoximine] results in increased expression of MIR1928 mRNA (PMID 27421576)
